Chloroform (cpd09647) in ModelSEED biochemistry

formula CHCl3, charge 0, mass 118.0; SMILES ClC(Cl)Cl; InChIKey HEDRZPFGACZZDS-UHFFFAOYSA-N

Synonyms: CF; CHCl3; formyl trichloride; methane trichloride; methenyl trichloride; methyl trichloride; trichloroform; trichloromethane

KEGG C13827; MetaCyc CPD-843

Formed in:
- H+ + Tetrachloromethane <=> Cl- + Chloroform (rxn20734)
- trichloromethyl radical + Donor-H2 <=> 2 H+ + Chloroform + Acceptor (rxn24898)
- O2 + 5 H+ + Tetrachloromethane + 6 Reduced-Putidaredoxins <=> 2 H2O + Cl- + Chloroform + 6 Oxidized-Putidaredoxins (rxn42465)
- 2 trichloromethyl radical + Donor-H2 <=> 2 Chloroform + Acceptor (rxn46770)
Consumed in:
- H+ + Chloroform <=> Cl- + Dichloromethane (rxn20735)
- Chloroform + Donor-H2 <=> H+ + Cl- + Dichloromethane + Acceptor (rxn42725)